(S)-Chiral alcohol (cpd19619) in ModelSEED biochemistry

formula C16H15O6, charge -1, mass 304.0; SMILES CC(=O)c1c(C[C@H](O)CC(=O)[O-])cc2cccc(O)c2c1O; InChIKey VQFRPDPJRNTUKP-NSHDSACASA-M

Synonyms: (S)-4-(3'-acetyl-5'-hydroxy-4'-oxo-1',4'-dihydronapthalen-2'-yl)-3-hydroxybutanoate; (S)-4-(3'-acetyl-5'-hydroxy-4'-oxo-1',4'-dihydronapthalen-2'-yl)-3-hydroxybutanoic acid; chiral alcohol; intermediate5

KEGG C18354; MetaCyc CPD1A0-6105

Formed in:
- NADPH + H+ + Octaketide bicyclic intermediate <=> NADP + (S)-Chiral alcohol (rxn16155, EC 1.1.1.-)
- (S)-Hemiketal => (S)-Chiral alcohol (rxn16156)
- NADPH + H+ + 4-(3'-acetyl-5'-hydroxy-4'-oxo-1',4'-dihydronapthalen-2'-yl)-3-oxobutanoate <=> NADP + (S)-Chiral alcohol (rxn26494, EC 1.1.1.-)